ZBTB38 (Homo sapiens): relations recorded in Comparative Toxicogenomics Database
Pathway Commons computed the links between genes from records about chemicals. Many just mean that two genes share a chemical or a treatment in the cited papers.

ZBTB38 has its state changed by AQP7 [PMID 11972053, 32406909]; AQP9 [PMID 11972053, 19341753, 32406909]; AS3MT [PMID 28537708, 32406909]; CTSL [PMID 23968587, 32406909]; CXCL8 [PMID 25435355, 28238931]; GSTO1 [PMID 16930657, 32406909]; HSPA1A [PMID 25435355, 31730894]; PNP [PMID 12928150, 19248796, 32406909]; SLCO1B1 [PMID 16479312, 32406909].
ZBTB38 is affected by (-)-epigallocatechin 3-gallate [PMID 22079256]; 2,3,7,8-tetrachlorodibenzodioxine [PMID 11489354, 20106945, 21632981, 22298810, 24058054, 24680724 and 1 more]; 2-palmitoylglycerol [PMID 37199045]; CGP 52608 [PMID 28238834]; FR900359 [PMID 37730182]; Mercury [PMID 19937285]; aflatoxin B1 [PMID 27153756]; arsenite(3-) [PMID 32406909]; belinostat [PMID 27188386]; benzo[a]pyrene [PMID 20106945, 21632981, 22316170, 25435355, 26238291, 27901495]; benzo[a]pyrene diol epoxide I [PMID 19150397, 20018196, 26238291]; benzo[e]pyrene [PMID 30157460]; butanal [PMID 26079696]; cadmium dichloride [PMID 26314618]; caffeine [PMID 35688186]; calcitriol [PMID 16002434]; cobalt dichloride [PMID 19376846]; copper(II) sulfate [PMID 19549813]; coumestrol [PMID 19167446]; crocidolite asbestos [PMID 17331233]; doxorubicin [PMID 29803840]; iron dichloride [PMID 35984750]; leflunomide [PMID 28988120]; methapyrilene [PMID 30157460]; methylmercury chloride [PMID 28001369].
ZBTB38 is affected by nickel atom [PMID 25583101]; paracetamol [PMID 21420995, 33387578]; perfluorooctanoic acid [PMID 36326898]; potassium chromate [PMID 22079256]; quercetin [PMID 21632981]; quinolin-8-ol [PMID 21632981]; sodium arsenite [PMID 28595984, 34032870]; tris(2-butoxyethyl) phosphate [PMID 29024780]; urethane [PMID 28818685]; valproic acid [PMID 23179753]; vorinostat [PMID 27188386].
ZBTB38 is in a complex with G3BP1; RORA.